Automatic matches of the figure's words to Homo sapiens gene names (unchecked): BAD, BID, PAF1, BAX

Caption: Apoptosis signalling pathway and cell cycle arrest in response to Moringa extract and 3-HBI. MO crude extract and 3-HBI induced G2/M cell cycle arrest and apoptosis in SCC15 cell line by increasing the Bax and cleaved caspase-3 expression and downregulating the levels of Bcl-2.
Paper: Anti-Cancer Effect of 3-Hydroxy-β-Ionone Identified from Moringa oleifera Lam. Leaf on Human Squamous Cell Carcinoma 15 Cell Line. Thitiya Luetragoon, et al. Molecules. 2020 Aug;25(16):3563. PMC7464402, F8
Pathway figure: Apoptosis signalling pathway and cell cycle arrest in response to Moringa extract and 3-HBI
